Reaction: L-asparagine (MNXM1107821) + 2 L-cysteine (MNXM738068) = Asn-Cys-Cys (MNXM744639) + 2 H2O (WATER)
Mass and charge balanced.
Compounds:
- L-asparagine (MNXM1107821; chebi:58048), C4H8N2O3, charge 0, SMILES NC(=O)C[C@H]([NH3+])C(=O)[O-]
- L-cysteine (MNXM738068; chebi:35235), C3H7NO2S, charge 0, SMILES [NH3+][C@@H](CS)C(=O)[O-]
- Asn-Cys-Cys (MNXM744639; chebi:159642), C10H18N4O5S2, charge 0, SMILES NC(=O)C[C@H](N)C(=O)N[C@@H](CS)C(=O)N[C@@H](CS)C(=O)O
- H2O (WATER; mnx:WATER), H2O, charge 0, SMILES [H]O[H]

The same reaction in each source database:
- BiGG: L-Asparagine + 2 L-Cysteine = 2 H2O H2O + Asparaginyl-Cysteinyl-Cysteine
- VMH: 2 Water + Asparaginyl-Cysteinyl-Cysteine => L-asparagine + 2 L-cysteine

Names: Metabolism (Formation/Degradation) of AsnCysCys

Source identifiers: BiGG ASNCYSCYSr, VMH ASNCYSCYSr
MetaNetX MNXR154763
